The jasmonate biosynthetic pathway and signaling
Exploring the impact of wounding and jasmonates on ascorbate metabolism. Walter P. Suza, et al. Plant Physiol Biochem. ;48(5):337-350. PMC2880922, F2

The jasmonate biosynthetic pathway and signaling. Arabidopsis and tomato mutants used in this study are indicated. The JA precursor α-linolenic acid (α-LA), an 18:3 fatty acid (18:3 FA) is produced from linoleic acid, an18:2 fatty acid (18:2 FA) by fatty acid desaturase (FAD) enzymes [, , ]. JA biosynthesis begins with the release of α-LA from chloroplast membranes by the action of a lipase []. JA biosynthesis is inhibited in the Arabidopsis mutant fad7-2 (fatty acid desaturase 7-2) and the tomato mutant spr2 (suppressor of prosystemin-mediated responses 2) because loss of function of fatty acid desaturase 7 (FAD7) in these mutants limiting availability of linolenic acid [, ]. α-LA is subsequently transformed to 3-oxo-2(2′(Z)-pentenyl)-cyclopentane-1-octanoic acid (OPC-8) by sequential activities of lipoxygenase (LOX, EC 1.13.11.12), allene oxide synthase (AOS), allene oxide cyclase (AOC, EC 5.3.99.6) and 12-oxo-phytodienoic acid (OPDA) reductase 3 (OPR3, EC 1.3.1.42) enzymes [, , ]. OPC-8 is activated by OPC-8 ligase 1(OPCL1) to produce OPC-8-CoA []. OPC-8-CoA undergoes three cycles of β-oxidation in the peroxisome to form JA, and these steps are catalyzed by acyl-CoA oxidase (ACX, EC 1.3.3.6), multi functional protein (MFP), and L-3-ketoacyl-CoA thiolase (KAT, EC 2.3.1.16). The acx1/5 (acyl-CoA oxidase 1/5) Arabidopsis mutant and the acx1(acyl-CoA oxidase 1) tomato mutant are compromised in the first β-oxidation step, leading to deficiency in JA [, , , ]. JA is metabolized to the volatile derivative MeJA by a JA carboxy methyl transferase (JMT, EC 2.1.1.141) []. The reversible reaction catalyzed by a MeJA esterase (MJE) converts MeJA to JA []. JA is activated by conjugation to Ile by jasmonate resistant 1 (JAR1) to form jasmonoyl-isoleucine (JA-Ile) []. The Arabidopsis jar1-1(jasmonate resistant 1-1) mutant is impaired in JA-Ile production in response to mechanical wounding []. Other jasmonoyl-amino acid conjugates (JACs) are present in plants [] and some of these e.g. jasmonoyl-tryptophan (JA-Trp) modulate other hormone pathways []. The Arabidopsis coi1 (coronatine insensitive 1) and tomato jai1 (jasmonate insensitive 1) mutants are insensitive to JA due to a compromised JA-Ile receptor coronatine insensitive 1 (COI1) [, , , ]. Binding of JA-Ile to the COI1 receptor leads to degradation of jasmonate ZIM domain (JAZ) proteins that repress JA-responsive genes resulting in various JA-signaled responses [, , , ].
